Curated chemical-gene interactions, Comparative Toxicogenomics Database
Organism: Homo sapiens

Effects on cell and tissue processes:
- [the compound co-treated with Ivermectin] affects host-mediated regulation of intestinal microbiota composition, in Feces (PMID 30007544)

Compound: tribendimidine (MeSH C056017)
